TMEM126A: pathway-derived functional interactions
Reactome functional interaction network. Organism: Homo sapiens.

TMEM126A is functionally linked, without direction, to [same complex] OXA1L.